Organism: Geobacillus kaustophilus (strain HTA426)

Sub-pathway: D-glyceraldehyde 3-phosphate and beta-D-fructose 6-phosphate from D-ribose 5-phosphate and D-xylulose 5-phosphate (non-oxidative stage)
Step 2 of 3: Transaldolase, gene tal (GK3385), UniProt Q5KUG6, EC 2.2.1.2
  D-sedoheptulose 7-phosphate + D-glyceraldehyde 3-phosphate = D-erythrose 4-phosphate + beta-D-fructose 6-phosphate [RHEA:17053]
  Location: Cytoplasm
  Function: Transaldolase involved in the non-oxidative phase in the pentose phosphate pathway. Catalyzes the reversible conversion of sedoheptulose-7-phosphate and D-glyceraldehyde 3-phosphate into erythrose-4-phosphate and beta-D-fructose 6-phosphate. Transaldolase is important for the balance of metabolites in the pentose-phosphate pathway.
  Evidence for the pathway: by sequence model

Pathway: pentose phosphate pathway (carbohydrate degradation) in Geobacillus kaustophilus (strain HTA426).
